glycyl-L-cysteinyl-[protein] + cholesterol + H(+) = [protein]-C-terminal glycyl cholesterol ester + N-terminal L-cysteinyl-[protein]
Rhea reaction RHEA:59504

Left side:
- glycyl-L-cysteinyl-[protein]: GENERIC:15374; reactive part Gly-L-Cys residue (CHEBI:143140)
- cholesterol: CHEBI:16113; formula C27H46O, charge 0; SMILES CC(C)CCC[C@@H](C)[C@H]1CC[C@H]2[C@@H]3CC=C4C[C@@H](O)CC[C@]4(C)[C@H]3CC[C@]12C
- H(+) [hydron]: CHEBI:15378; formula H, charge 1; SMILES [H+]
Right side:
- [protein]-C-terminal glycyl cholesterol ester: GENERIC:15369; reactive part C-terminal glycine 3beta-cholesterol ester residue (CHEBI:143135)
- N-terminal L-cysteinyl-[protein]: GENERIC:12707; reactive part N-terminal L-cysteine residue (CHEBI:65250)
Reaction SMILES (left to right): *NCC(=O)N[C@@H](CS)C(*)=O.[H][C@@]12C/C=C3/C[C@@H](O)CC[C@]3(C)[C@@]1([H])CC[C@@]1(C)[C@@]2([H])CC[C@]1([H])[C@H](C)CCCC(C)C.[H+]>>*NCC(=O)O[C@H]1CC[C@@]2(C)/C(=C\C[C@@]3([H])[C@]4([H])CC[C@]([H])([C@H](C)CCCC(C)C)[C@@]4(C)CC[C@@]32[H])C1.*C(=O)[C@@H]([NH3+])CS
Status: approved, chemically balanced.
Gene Ontology function: GO:0140853 cholesterol-protein transferase activity

Enzymes curated in Swiss-Prot (30 proteins, 21 organisms):
- Mus musculus (Mouse): Ihh, Indian hedgehog protein (P97812; physiological direction left-to-right; by similarity); Dhh, Desert hedgehog protein (Q61488; physiological direction left-to-right; by similarity); Shh, Sonic hedgehog protein (Q62226; physiological direction left-to-right; experimental; PMID:8824192)
- Carassius auratus (Goldfish): shha, Sonic hedgehog protein (P79691; physiological direction left-to-right; by similarity)
- Cynops pyrrhogaster (Japanese fire-bellied newt) (Molge pyrrhogaster): SHH, Sonic hedgehog protein (Q90385; physiological direction left-to-right; by similarity)
- Danio rerio (Zebrafish) (Brachydanio rerio): shha, Sonic hedgehog protein (Q92008; physiological direction left-to-right; by similarity); ihhb, Indian hedgehog B protein (Q98862; physiological direction left-to-right; by similarity)
- Drosophila ananassae (Fruit fly): hh, Protein hedgehog (B3LV44; physiological direction left-to-right; by similarity)
- Drosophila erecta (Fruit fly): hh, Protein hedgehog (B3P7F8; physiological direction left-to-right; by similarity)
- Drosophila grimshawi (Hawaiian fruit fly) (Idiomyia grimshawi): hh, Protein hedgehog (B4JTF5; physiological direction left-to-right; by similarity)
- Drosophila hydei (Fruit fly): hh, Protein hedgehog (P56674; physiological direction left-to-right; by similarity)
- Drosophila melanogaster (Fruit fly): hh, Protein hedgehog (Q02936; physiological direction left-to-right; by similarity)
- Drosophila mojavensis (Fruit fly): hh, Protein hedgehog (B4K4M0; physiological direction left-to-right; by similarity)
- Drosophila persimilis (Fruit fly): hh, Protein hedgehog (B4G2I8; physiological direction left-to-right; by similarity)
- Drosophila pseudoobscura pseudoobscura (Fruit fly): hh-1, Protein hedgehog (Q29AA9; physiological direction left-to-right; by similarity)
- Drosophila sechellia (Fruit fly): hh, Protein hedgehog (B4HFB7; physiological direction left-to-right; by similarity)
- Drosophila simulans (Fruit fly): hh, Protein hedgehog (B4R1D8; physiological direction left-to-right; by similarity)
- Drosophila virilis (Fruit fly): hh, Protein hedgehog (B4LZT9; physiological direction left-to-right; by similarity)
- Drosophila willistoni (Fruit fly): hh, Protein hedgehog (B4NJP3; physiological direction left-to-right; by similarity)
- Drosophila yakuba (Fruit fly): hh, Protein hedgehog (B4PN49; physiological direction left-to-right; by similarity)
- Gallus gallus (Chicken): SHH, Sonic hedgehog protein (Q91035; physiological direction left-to-right; by similarity); IHH, Indian hedgehog protein (Q98938; physiological direction left-to-right; by similarity)
- Homo sapiens (Human): DHH, Desert hedgehog protein (O43323; physiological direction left-to-right; by similarity); IHH, Indian hedgehog protein (Q14623; physiological direction left-to-right; by similarity); SHH, Sonic hedgehog protein (Q15465; physiological direction left-to-right; by similarity)
- Rattus norvegicus (Rat): Shh, Sonic hedgehog protein (Q63673; physiological direction left-to-right; by similarity)
- Xenopus laevis (African clawed frog): dhh-a, Desert hedgehog protein A (Q91610; physiological direction left-to-right; by similarity); dhh-b, Desert hedgehog protein B (Q91611; physiological direction left-to-right; by similarity); ihh, Indian hedgehog protein (Q91612; physiological direction left-to-right; by similarity); shh, Sonic hedgehog protein (Q92000; physiological direction left-to-right; by similarity)

Literature: PMID:8824192, PMID:11111088, PMID:25849927
